Organism: Homo sapiens
Source: DisGeNet, disease

Members (9):
BIRC5, CYP2A6, MTOR, NPPA, PYCARD, RB1, SMARCA4, TP53, UGT1A1

Category: Carcinoma, Small Cell